# PhoR sensory histidine kinase - phosphorylated (Phosphate regulon sensor protein phoR, phoR, UniProt P08400)

Organism: Escherichia coli K-12
Cofactors: Phosphate
EC: 2.7.13.3

## Reactions it takes part in
phoB + CreC sensory histidine kinase - phosphorylated + PhoR sensory histidine kinase - phosphorylated => PhoB-Phosphorylated DNA-binding transcriptional dual regulator

## Function
Signal transduction mechanisms. Member of the two-component regulatory system phoR/phoB involved in the phosphate regulon genes expression. PhoR may function as a membrane-associated protein kinase that phosphorylates phoB in response to environmental signals.